Pathway: UMP biosynthesis via de novo pathway
Organism: Archaeoglobus fulgidus (strain ATCC 49558 / DSM 4304 / JCM 9628 / NBRC 100126 / VC-16)

Class: Pyrimidine metabolism

Sub-pathway: (S)-dihydroorotate from bicarbonate
Step 1 of 3: Carbamoyl phosphate synthase small chain, gene carA (AF_1273), UniProt O28995, EC 6.3.5.5
  hydrogencarbonate + L-glutamine + 2 ATP + H2O = carbamoyl phosphate + L-glutamate + 2 ADP + phosphate + 2 H(+) [RHEA:18633]
  L-glutamine + H2O = L-glutamate + NH4(+) [RHEA:15889]
  Evidence for the pathway: by sequence model
Step 1 of 3: Carbamoyl phosphate synthase large chain, gene carB (AF_1274), UniProt O28994, EC 6.3.4.16, 6.3.5.5
  hydrogencarbonate + L-glutamine + 2 ATP + H2O = carbamoyl phosphate + L-glutamate + 2 ADP + phosphate + 2 H(+) [RHEA:18633]
  hydrogencarbonate + NH4(+) + 2 ATP = carbamoyl phosphate + 2 ADP + phosphate + 2 H(+) [RHEA:18029]
  Cofactors: Mg(2+), Mn(2+)
  Function: Large subunit of the glutamine-dependent carbamoyl phosphate synthetase (CPSase). CPSase catalyzes the formation of carbamoyl phosphate from the ammonia moiety of glutamine, carbonate, and phosphate donated by ATP, constituting the first step of 2 biosynthetic pathways, one leading to arginine and/or urea and the other to pyrimidine nucleotides. The large subunit (synthetase) binds the substrates ammonia (free or transferred from glutamine from the small subunit), hydrogencarbonate and ATP and carries out an ATP-coupled ligase reaction, activating hydrogencarbonate by forming carboxy phosphate which reacts with ammonia to form carbamoyl phosphate.
  Evidence for the pathway: by sequence model
Step 2 of 3: Aspartate carbamoyltransferase catalytic subunit, gene pyrB (AF_0106), UniProt O30130, EC 2.1.3.2
  carbamoyl phosphate + L-aspartate = N-carbamoyl-L-aspartate + phosphate + H(+) [RHEA:20013]
  Evidence for the pathway: by sequence model
Step 3 of 3: Dihydroorotase, gene pyrC (AF_2250), UniProt O28034, EC 3.5.2.3
  (S)-dihydroorotate + H2O = N-carbamoyl-L-aspartate + H(+) [RHEA:24296]
  Cofactors: Zn(2+)
  Evidence for the pathway: by sequence model

Sub-pathway: orotate from (S)-dihydroorotate (NAD(+) route)
Step 1 of 1: Dihydroorotate dehydrogenase B (NAD(+)), catalytic subunit, gene pyrD (AF_0745), UniProt O29513, EC 1.3.1.14
  (S)-dihydroorotate + NAD(+) = orotate + NADH + H(+) [RHEA:13513]
  Cofactors: FMN
  Location: Cytoplasm
Step 1 of 1: Probable dihydroorotate dehydrogenase B (NAD(+)), electron transfer subunit, gene pyrK (AF_0528), UniProt O29722
  Cofactors: [2Fe-2S] cluster, FAD
  Function: Responsible for channeling the electrons from the oxidation of dihydroorotate from the FMN redox center in the PyrD type B subunit to the ultimate electron acceptor NAD(+).
  Evidence for the pathway: by sequence model

Sub-pathway: UMP from orotate
Step 1 of 2: Orotate phosphoribosyltransferase, gene pyrE (AF_1741), UniProt O28533, EC 2.4.2.10
  orotidine 5'-phosphate + diphosphate = orotate + 5-phospho-alpha-D-ribose 1-diphosphate [RHEA:10380]
  Cofactors: Mg(2+)
  Function: Catalyzes the transfer of a ribosyl phosphate group from 5-phosphoribose 1-diphosphate to orotate, leading to the formation of orotidine monophosphate (OMP).
  Evidence for the pathway: by sequence model
Step 2 of 2: Orotidine 5'-phosphate decarboxylase, gene pyrF (AF_0929), UniProt O29333, EC 4.1.1.23
  orotidine 5'-phosphate + H(+) = UMP + CO2 [RHEA:11596]
  Evidence for the pathway: by sequence model
